1,9-dideoxyforskolin
Rattus norvegicus, Comparative Toxicogenomics Database, MeSH C047983

1,9-dideoxyforskolin results in decreased activity of protein:
- Abcb1a, Abcb1b, Abcb4 (PMID 12202523)
